MNXR189368: gluconate 2-dehydrogenase (acceptor)

Reaction: AH2 + 2-dehydro-D-gluconate = D-gluconate + A
Not balanced or not checked.
EC numbers: 1.1.99.3 (gluconate 2-dehydrogenase (acceptor))

The same reaction in each source database:
- Rhea 12769: D-gluconate + A = 2-dehydro-D-gluconate + AH2
